Arginine and proline metabolism; rn00332 Carbapenem biosynthesis; rn01100 Metabolic pathways; rn01110 Biosynthesis of secondary metabolites; rn01230 Biosynthesis of amino acids in Acinetobacter baumannii ATCC 19606 = CIP 70.34 = JCM 6841
Subsystem of Curated model of A. baumannii ATCC 19606 (BioModels MODEL2406250008), a genome-scale metabolic model of Acinetobacter baumannii ATCC 19606 = CIP 70.34 = JCM 6841. It holds 1 reaction.

1. Dehydration of L-glutamate 5-semialdehyde (R03314)
   L-Glutamate 5-semialdehyde <-> (S)-1-Pyrroline-5-carboxylate + H2O  (cytoplasm)